Candidate Homo sapiens genes, from OCR of the figure and alias matching: EGFR, HBEGF, SRC

Caption: Schematic representation of δ receptor‐mediated ERK1/2 activation via the PKCδ/EGFR/β‐arrestin2 signalling pathway in response to specific agonist stimulation. DPDPE binding to δ receptors results in the dissociation of heterotrimeric G‐proteins into Gα‐GTP and Gβγ subunits. Gβγ subunit release leads to the recruitment and activation of Src, which causes tyrosine phosphorylation of the δ receptors, producing an SH2 site that might bind to Shc, Grb2 and additional downstream molecules to activate the Ras‐dependent ERK cascade, whereas the binding of TIPP or morphine to δ receptors activates PKCδ rather than Src, which results in the activation of metalloproteinase (MMP), release of heparin‐binding EGF‐like factor (HB‐EGF) and transactivation of EGFR. The transactivated EGFR can then activate ERK1/2 by recruiting β‐arrestins as a scaffold to assemble component kinases of the ERK cascade. Mutation of the Ser363 residue of the δ receptor can switch DPDPE from activation of Src to activation of PKCδ and thus allows it gain the ability to appropriate the PKCδ/EGFR/β‐arrestin2 signalling pathway to activate ERK1/2.
Paper: Role for engagement of β‐arrestin2 by the transactivated EGFR in agonist‐specific regulation of δ receptor activation of ERK1/2. Le‐Sha Zhang, et al. Br J Pharmacol. 2015 Oct;172(20):4847-4863. PMC4621978, F9
Pathway figure: D receptor‐mediated ERK1/2 activation via the PKCD/EGFR/B‐arrestin2 signalling pathway in response to specific agonist stimulation
